Budesonide
organism not stated, Comparative Toxicogenomics Database, MeSH D019819

Interactions in context:
- AKR1C1 protein results in increased reduction of Budesonide (PMID 21276783)
- AKR1C2 protein results in increased reduction of Budesonide (PMID 21276783)
- AKR1C3 protein results in increased reduction of Budesonide (PMID 21276783)
- AKR1C4 protein results in increased reduction of Budesonide (PMID 21276783)
- Budesonide inhibits the reaction [AKR1C4 protein results in increased reduction of tetralol] (PMID 21276783)
- AKR1D1 protein results in increased reduction of Budesonide (PMID 21276783)
- Budesonide inhibits the reaction [AKR1D1 protein results in increased reduction of Hydrocortisone] (PMID 21276783)
